Hypoplastic Left Heart Syndrome
Organism: Homo sapiens
Source: DisGeNet, disease

Members (5):
- GJA1, NKX2-5, PCDHA13, PCDHA9, SAP130